MNXR165872: geranyl-diphosphate:3-[(Z)-2-isocyanoethenyl]-1H-indole geranyltransferase

Reaction: (2E)-geranyl diphosphate (MNXM100) + 3-[(Z)-2-isocyanoethenyl]-1H-indole (MNXM746176) = 3-geranyl-3-[(Z)-2-isocyanoethenyl]-1H-indole (MNXM1108577) + diphosphate (MNXM11)
Mass and charge balanced.
Compounds:
- (2E)-geranyl diphosphate (MNXM100; chebi:58057), C10H17O7P2, charge -3, SMILES CC(C)=CCC/C(C)=C/COP(=O)([O-])OP(=O)([O-])[O-]
- 3-[(Z)-2-isocyanoethenyl]-1H-indole (MNXM746176; chebi:140434), C11H8N2, charge 0, SMILES [C-]#[N+]/C=C\C1=CNC2=CC=CC=C12
- 3-geranyl-3-[(Z)-2-isocyanoethenyl]-1H-indole (MNXM1108577; chebi:140439), C21H24N2, charge 0, SMILES [C-]#[N+]/C=C\C1(C/C=C(\C)CCC=C(C)C)C=NC2=C1C=CC=C2
- diphosphate (MNXM11; chebi:33019), HO7P2, charge -3, SMILES [H]OP(=O)([O-])OP(=O)([O-])[O-]
EC numbers: 2.5.1.146 (3-geranyl-3-[(Z)-2-isocyanoethenyl]indole synthase)

The same reaction in each source database:
- KEGG R12089 (geranyl-diphosphate:3-[(Z)-2-isocyanoethenyl]-1H-indole geranyltransferase): Geranyl diphosphate + 3-[(Z)-2-Isocyanoethenyl]-1H-indole <=> 3-Geranyl-3-[(Z)-2-isocyanoethenyl]-1H-indole + Diphosphate
- MetaCyc RXN-19272: 3-[(Z)-2-isocyanoethenyl]-1H-indole + geranyl diphosphate => 3-geranyl-3-[(Z)-2-isocyanoethenyl]-1H-indole + diphosphate
- Rhea 17349: 3-[(Z)-2-isocyanoethenyl]-1H-indole + (2E)-geranyl diphosphate = 3-geranyl-3-[(Z)-2-isocyanoethenyl]-1H-indole + diphosphate
